MNXR159110: Lecithin-Cholesterol Acyltransferase, Formation of 2-Oleoylglycerophosphocholine

Reaction: Cholesterol ester (from FULLR2) + 2-Oleoylglycerophosphocholine = cholesterol + phosphatidylcholine(1+)
Not balanced or not checked.
Compounds:
- Cholesterol ester (from FULLR2) (MNXM10930; biggM:xolest2_hs), C28H45O2*, charge 0, SMILES [*]C(=O)O[C@H]1CC[C@@]2(C)C(=CC[C@H]3[C@@H]4CC[C@H]([C@H](C)CCCC(C)C)[C@@]4(C)CC[C@@H]32)C1
- 2-Oleoylglycerophosphocholine (MNXM1364345; chebi:168572), C26H53NO7P, charge 1, SMILES CCCCCCCC/C=C\CCCCCCCC(=O)OC(CO)COP(=O)(O)OCC[N+](C)(C)C
- cholesterol (MNXM726122; chebi:16113), C27H46O, charge 0, SMILES CC(C)CCC[C@@H](C)[C@H]1CC[C@H]2[C@@H]3CC=C4C[C@@H](O)CC[C@]4(C)[C@H]3CC[C@]12C
- phosphatidylcholine(1+) (MNXM726687; chebi:49183), C10H19NO8P*2, charge 1, SMILES [*]C(=O)OCC(COP(=O)(O)OCC[N+](C)(C)C)OC([*])=O

The same reaction in each source database:
- BiGG LCAT20e (Lecithin-Cholesterol Acyltransferase, Formation of 2-Oleoylglycerophosphocholine): Cholesterol ester (from FULLR2) + 2-Oleoylglycerophosphocholine = Chsterol c + Phosphatidylcholine (homo sapiens)
